Pathway figure: Uncovering the Mechanism of Curcuma in the Treatment of Ulcerative Colitis Based on Network Pharmacology, Molecular Docking Technology, and Experiment Verification
Paper: Uncovering the Mechanism of Curcuma in the Treatment of Ulcerative Colitis Based on Network Pharmacology, Molecular Docking Technology, and Experiment Verification. Suxian Liu, et al. Evid Based Complement Alternat Med. 2021;2021:6629761. PMC8225429, F9
Candidate Homo sapiens genes, from OCR of the figure and alias matching: IL37, IL23A, TGFB1, TGFB2, TGFB3, IL6, IL23R, TNF, IL22

Caption: Curcuma played a therapeutic role in UC by regulating inflammatory bowel disease pathway.
